9-decynoate biosynthesis

Organisms with evidence: not recorded in this copy
Source: MetaCyc

Reaction steps:
1. decanoate + a soluble [acyl-carrier protein] + ATP => a decanoyl-[acp] + AMP + diphosphate (EC 6.2.1.47; RXN-21395)
   enzyme: decanoate--[acyl carrier protein] ligase, gene not recorded
2. a decanoyl-[acp] + 2 reduced ferredoxin [iron-sulfur] cluster + oxygen + 2 H+ => a dec-9-enoyl-[acyl-carrier protein] + 2 oxidized ferredoxin [iron-sulfur] cluster + 2 H2O (RXN-21396)
   enzyme: decanoyl-[acyl-carrier protein] desaturase/acetylenase, gene not recorded
3. a dec-9-enoyl-[acyl-carrier protein] + 2 reduced ferredoxin [iron-sulfur] cluster + oxygen + 2 H+ => a dec-9-ynoyl-[acyl-carrier protein] + 2 oxidized ferredoxin [iron-sulfur] cluster + 2 H2O (RXN-21397)
   enzyme: decanoyl-[acyl-carrier protein] desaturase/acetylenase, gene not recorded

Identifier: PWY-8141
Pathway class: Fatty Acid Containing acetylenic bond Biosynthesis
Expected taxonomic range: Bacteria
